A drug group

Class:
  Metabolizing enzyme substrate

This drug group is CYP2B6 substrate.
KEGG drug group DG02919

Members:
  Vonoprazan
  D11784  Vonoprazan (USAN/INN)
  D10466  Vonoprazan fumarate (JAN/USAN)  <JP/US>
  D10775  Vonoprazan, amoxicillin and clarithromycin  <JP>
  D10774  Vonoprazan, amoxicillin and metronidazole  <JP>
  Fenfluramine
  D07945  Fenfluramine (INN)
  D04148  Fenfluramine hydrochloride (JAN/USAN)  <JP/US>
  Clopidogrel
  D07729  Clopidogrel (USP/INN)
  D00769  Clopidogrel bisulfate (USP); Clopidogrel sulfate (JP19); Clopidogrel sulfate tablets (JP19)  <JP/US>
  D10823  Clopidogrel hydrochloride
  D10824  Clopidogrel besilate
  D10513  Clopidogrel sulfate and aspirin  <JP>
  D11330  Voxelotor (USAN)  <US>
  Osilodrostat
  D11061  Osilodrostat (USAN/INN)
  D11062  Osilodrostat phosphate (JAN/USAN)  <JP/US>
  D00435  Nevirapine (JAN/USP/INN)  <JP/US>
  D00896  Efavirenz (JAN/USP/INN)  <US>
  D10827  Sofosbuvir and velpatasvir  <JP/US>
  D11521  Lamivudine, nevirapine and zidovudine
  Cyclophosphamide
  D07760  Cyclophosphamide (INN)
  D00287  Cyclophosphamide (USP); Cyclophosphamide hydrate (JP19)  <JP/US>
  Vorasidenib
  D11834  Vorasidenib (USAN/INN)
  D11835  Vorasidenib citrate (USAN); Vorasidenib citric acid hydrate (JAN)  <JP/US>
  D11817  Deucravacitinib (JAN/USAN)  <JP/US>
  Esketamine
  D07283  Esketamine (USAN/INN)
  D10627  Esketamine hydrochloride (JAN/USAN)  <US>
  D03844  Phenytoin, phenobarbital and caffeine and sodium benzoate
  D11150  Cenobamate (JAN/USAN/INN)  <US>
  D04300  Ganaxolone (USAN/INN)  <US>
  Selegiline
  D03731  Selegiline (USAN/INN)  <US>
  D00785  Selegiline hydrochloride (JAN/USP)  <JP/US>
  Sertraline
  D02360  Sertraline (INN)
  D00825  Sertraline hydrochloride (JAN/USP)  <JP/US>
  Vortioxetine
  D10184  Vortioxetine (USAN)
  D10185  Vortioxetine hydrobromide (JAN/USAN)  <JP/US>
  D12544  Vortioxetine hemihydrobromide (USAN)
  Methadone
  D08195  Methadone (BAN)
  D02102  Methadone hydrochloride (JAN/USP)  <JP/US>
  Hydrocodone
  D08045  Hydrocodone (INN)
  D03725  Hydrocodone bitartrate (USP)  <US>
  D04461  Hydrocodone polistirex (USAN)
  D08046  Hydrocodone hydrochloride
  D10512  Brinzolamide and timolol maleate  <JP>
  Sarpogrelate
  D08508  Sarpogrelate (INN)
  D01624  Sarpogrelate hydrochloride (JP19)  <JP>
  Dordaviprone
  D12733  Dordaviprone (USAN/INN)
  D12734  Dordaviprone hydrochloride (JAN/USAN)  <US>
  D12756  Vonoprazan and amoxicillin  <US>
